Ortholog: zinc finger MYND domain-containing protein 11
KEGG ortholog K23218
Symbol: ZMYND11, BS69

Diseases:
* Autosomal dominant intellectual developmental disorder (H00773)

Functional classification:
* KEGG Orthology (KO) > Brite Hierarchies > Protein families: genetic information processing > Chromosome and associated proteins
* Chromosome and associated proteins > Eukaryotic type > Histone modification proteins > Other histone modification proteins

Genes in model organisms:
* Homo sapiens (human): ZMYND11
* Mus musculus (house mouse): Zmynd11
* Drosophila melanogaster (fruit fly): CG8569
* Caenorhabditis elegans (nematode): bra-2
* Rattus norvegicus (rat): Zmynd11
* Danio rerio (zebrafish): zmynd11

Cross-references:
* GO: 0035064

References:
* Hateboer G et al. BS69, a novel adenovirus E1A-associated protein that inhibits E1A transactivation. EMBO J 14:3159-69 (1995) PMID:7621829
